Causal activity model. Organism: Danio rerio.

1. activity of mosmoa [PMID 34746155]
   is causally upstream of or within cranial skeletal system development [PMID 34746155]

2. activity of mosmob [PMID 34746155]
   is causally upstream of or within cranial skeletal system development [PMID 34746155]

Gene products: mosmoa, mosmob

Model: Cranial skeletal system development enabled by mosmoa and mosmob Drer